enviPath rule 5-Hydroxy-3,4,4-trimethyl-delta2-pimelyl-CoA-delta-lactone > delta2,5-3,4,4-Trimethylpimelyl-CoA derivative: [H][#6:3](-[#6:5])-[#6:2]-1-[#6:4]~[#6:9]=[#6:8]~[#6:6](=[O:10])-[#8:1]-1>>[#6:5]\[#6:3]=[#6:2]\[#6:4]\[#6:9]=[#6:8]/[#6:6](-[#8-:1])=[O:10]

[H][#6:3](-[#6:5])-[#6:2]-1-[#6:4]~[#6:9]=[#6:8]~[#6:6](=[O:10])-[#8:1]-1
[#6:5]\[#6:3]=[#6:2]\[#6:4]\[#6:9]=[#6:8]/[#6:6](-[#8-:1])=[O:10]